Metabolism of xenobiotics by cytochrome P450

ModelSEED model template for microbial. Each reaction is followed by the functional roles that bring it into a model.

NADPH + O2 + H+ + Naphthalene <=> H2O + NADP + (1R,2S)-Naphthalene epoxide (rxn04807; conditional)
  requires: unspecific monooxygenase (EC 1.14.14.1)
GSH + (1R,2S)-Naphthalene epoxide <=> (1R)-Hydroxy-(2R)-glutathionyl-1,2-dihydronaphthalene (rxn04809; conditional)
NADPH + O2 + H+ + Naphthalene <=> H2O + NADP + (1S,2R)-Naphthalene epoxide (rxn04808; conditional)
  requires: unspecific monooxygenase (EC 1.14.14.1)
GSH + (1S,2R)-Naphthalene epoxide <=> (1R)-Glutathionyl-(2R)-hydroxy-1,2-dihydronaphthalene (rxn04810; conditional)
NADPH + O2 + H+ + 1-Nitronaphthalene <=> H2O + NADP + 1-Nitronaphthalene-7,8-oxide (rxn04828; conditional)
  requires: unspecific monooxygenase (EC 1.14.14.1)
GSH + 1-Nitronaphthalene-7,8-oxide <=> 1-Nitro-7-hydroxy-8-glutathionyl-7,8-dihydronaphthalene (rxn04830; conditional)
NADPH + O2 + H+ + 1-Nitronaphthalene <=> H2O + NADP + 1-Nitronaphthalene-5,6-oxide (rxn04829; conditional)
  requires: unspecific monooxygenase (EC 1.14.14.1)
GSH + 1-Nitronaphthalene-5,6-oxide <=> 1-Nitro-5-hydroxy-6-glutathionyl-5,6-dihydronaphthalene (rxn04832; conditional)
NADPH + O2 + H+ + Bromobenzene <=> H2O + NADP + Bromobenzene-3,4-oxide (rxn04869; conditional)
  requires: unspecific monooxygenase (EC 1.14.14.1)
GSH + Bromobenzene-3,4-oxide <=> 3,4-Dihydro-3-hydroxy-4-S-glutathionyl bromobenzene (rxn04872; conditional)
NADPH + O2 + H+ + Bromobenzene <=> H2O + NADP + Bromobenzene-2,3-oxide (rxn04871; conditional)
  requires: unspecific monooxygenase (EC 1.14.14.1)
GSH + Bromobenzene-2,3-oxide <=> 2,3-Dihydro-2-S-glutathionyl-3-hydroxy bromobenzene (rxn04873; conditional)
Bromobenzene-3,4-oxide <=> 4-Bromophenol (rxn04876; gapfilling)
H2O + Bromobenzene-3,4-oxide <=> Bromobenzene-3,4-dihydrodiol (rxn04874; conditional)
  requires: microsomal epoxide hydrolase (EC 3.3.2.9)
Bromobenzene-2,3-oxide <=> 2-Bromophenol (rxn04877; gapfilling)
H2O + Bromobenzene-2,3-oxide <=> Bromobenzene-2,3-dihydrodiol (rxn04875; conditional)
  requires: microsomal epoxide hydrolase (EC 3.3.2.9)
NADPH + O2 + H+ + 4-Bromophenol <=> H2O + NADP + 4-Bromophenol-2,3-epoxide (rxn04878; conditional)
  requires: unspecific monooxygenase (EC 1.14.14.1)
4-Bromophenol-2,3-epoxide <=> 4-Bromocatechol (rxn04879; gapfilling)
NADPH + O2 + H+ + Benzpyrene <=> H2O + NADP + Benzo[a]pyrene-9,10-oxide (rxn04882; conditional)
  requires: unspecific monooxygenase (EC 1.14.14.1)
NADPH + O2 + H+ + Benzpyrene <=> H2O + NADP + Benzo[a]pyrene-7,8-oxide (rxn04883; conditional)
  requires: unspecific monooxygenase (EC 1.14.14.1)
H2O + Benzo[a]pyrene-7,8-oxide <=> Benzo[a]pyrene-7,8-diol (rxn04885; conditional)
  requires: microsomal epoxide hydrolase (EC 3.3.2.9)
GSH + Benzo[a]pyrene-7,8-diol <=> H2O + 7,8-Dihydro-7-hydroxy-8-S-glutathionyl-benzo[a]pyrene (rxn04887; conditional)
GSH + Benzo[a]pyrene-cis-7,8-dihydrodiol <=> H2O + 7,8-Dihydro-7-hydroxy-8-S-glutathionyl-benzo[a]pyrene (rxn15652; gapfilling)
NADPH + O2 + H+ + Benzpyrene <=> H2O + NADP + Benzo[a]pyrene-4,5-oxide (rxn04884; conditional)
  requires: unspecific monooxygenase (EC 1.14.14.1)
GSH + Benzo[a]pyrene-4,5-oxide <=> 4,5-Dihydro-4-hydroxy-5-S-glutathionyl-benzo[a]pyrene (rxn04886; conditional)
Benzo[a]pyrene-9,10-oxide <=> 9-Hydroxybenzo[a]pyrene (rxn04889; gapfilling)
NADPH + O2 + H+ + 9-Hydroxybenzo[a]pyrene <=> H2O + NADP + 9-Hydroxybenzo[a]pyrene-4,5-oxide (rxn04890; conditional)
  requires: unspecific monooxygenase (EC 1.14.14.1)
NADPH + O2 + H+ + Vinylidene chloride <=> H2O + NADP + 2,2-Dichloroacetaldehyde (rxn04891; conditional)
  requires: unspecific monooxygenase (EC 1.14.14.1)
GSH + 2,2-Dichloroacetaldehyde <=> S-(2,2-Dichloro-1-hydroxy)ethyl glutathione (rxn04894; conditional)
NADPH + O2 + H+ + Vinylidene chloride <=> H2O + NADP + 2,2-Dichlorooxirane (rxn04892; conditional)
  requires: unspecific monooxygenase (EC 1.14.14.1)
GSH + 2,2-Dichlorooxirane <=> H+ + Cl- + 2-(S-Glutathionyl)acetyl chloride (rxn04895; conditional)
GSH + 2-(S-Glutathionyl)acetyl chloride <=> H+ + Cl- + 2-(S-Glutathionyl)acetyl glutathione (rxn07181; conditional)
H2O + 2-(S-Glutathionyl)acetyl glutathione <=> GSH + H+ + 2-S-Glutathionyl acetate (rxn04927; gapfilling)
NADPH + O2 + H+ + Vinylidene chloride <=> H2O + NADP + Chloroacetyl chloride (rxn04893; conditional)
  requires: unspecific monooxygenase (EC 1.14.14.1)
GSH + Chloroacetyl chloride <=> H+ + Cl- + S-(2-Chloroacetyl)glutathione (rxn04896; conditional)
H2O + 2,2-Dichloroacetaldehyde <=> 2,2-Dichloro-1,1-ethanediol (rxn04898; gapfilling)
NADPH + O2 + H+ + TCE <=> H2O + NADP + TCE epoxide (rxn04901; conditional)
  requires: unspecific monooxygenase (EC 1.14.14.1)
TCE epoxide <=> Dichloroacetyl chloride (rxn04905; gapfilling)
NADPH + O2 + H+ + TCE <=> H2O + NADP + Chloral (rxn04902; conditional)
  requires: unspecific monooxygenase (EC 1.14.14.1)
GSH + TCE <=> H+ + Cl- + DCVG (rxn04903; conditional)
H2O + Chloral <=> Chloral hydrate (rxn04904; gapfilling)
NAD + Chloral hydrate <=> NADH + 2 H+ + Trichloroacetate (rxn04907; conditional)
NADH + H+ + Chloral hydrate <=> H2O + NAD + Trichloroethanol (rxn04908; conditional)
  requires: alcohol dehydrogenase (EC 1.1.1.1)
UDPglucuronate + Trichloroethanol <=> UDP + H+ + Urochloralic acid (rxn04909; conditional)
NADPH + O2 + 1,2-Dibromoethane <=> H2O + NADP + HBr + 2-Bromoacetaldehyde (rxn04915; conditional)
  requires: unspecific monooxygenase (EC 1.14.14.1)
GSH + 2-Bromoacetaldehyde <=> H+ + HBr + S-(Formylmethyl)glutathione (rxn04919; conditional)
GSH + 1,2-Dibromoethane <=> H+ + 2 HBr + Glutathione episulfonium ion (rxn04916; conditional)
H2O + Glutathione episulfonium ion <=> H+ + S-(2-Hydroxyethyl)glutathione (rxn04920; gapfilling)
NADPH + O2 + H+ + Aflatoxin B1 => H2O + NADP + Aflatoxin Q1 (rxn16241; conditional)
  requires: unspecific monooxygenase (EC 1.14.14.1)
NADPH + O2 + H+ + Aflatoxin B1 => H2O + NADP + Aflatoxin M1 (rxn16242; conditional)
  requires: unspecific monooxygenase (EC 1.14.14.1)
NADPH + O2 + H+ + Aflatoxin M1 => H2O + NADP + Aflatoxin-M1-8,9-epoxide (rxn16243; conditional)
  requires: unspecific monooxygenase (EC 1.14.14.1)
NADPH + O2 + H+ + Aflatoxin B1 => H2O + NADP + Aflatoxin B1-endo-8,9-epoxide (rxn16244; conditional)
  requires: unspecific monooxygenase (EC 1.14.14.1)
NADPH + O2 + H+ + Aflatoxin B1 => H2O + NADP + Aflatoxin B1-exo-8,9-epoxide (rxn16245; conditional)
  requires: unspecific monooxygenase (EC 1.14.14.1)
GSH + Aflatoxin B1-exo-8,9-epoxide <=> Aflatoxin B1exo-8,9-epoxide-GSH (rxn16246; conditional)
6-[2,3-Dihydroxy-1-(hydroxymethyl)propyl]-1,2-dihydro-7-hydroxy-9-methoxy-cyclopenta[c][1]benzopyran-3,4-dione => 2 H+ + 1,2,3,4-Tetrahydro-alpha,7-dihydroxy-beta-(hydroxymethyl)-9-methoxy-3,4-dioxocyclopenta[c][1]benzopyran-6-propanal (rxn16251; gapfilling)
1,2,3,4-Tetrahydro-alpha,7-dihydroxy-beta-(hydroxymethyl)-9-methoxy-3,4-dioxocyclopenta[c][1]benzopyran-6-propanal => 2 H+ + Aflatoxin B1 dialdehyde (rxn16249; gapfilling)
Aflatoxin B1 dialdehyde => Aflatoxin B1 diol (rxn16248; gapfilling)
H2O + Aflatoxin B1-exo-8,9-epoxide <=> Aflatoxin B1 diol (rxn16247; conditional)
  requires: microsomal epoxide hydrolase (EC 3.3.2.9)
6-[2,3-Dihydroxy-1-(hydroxymethyl)propyl]-1,2-dihydro-7-hydroxy-9-methoxy-cyclopenta[c][1]benzopyran-3,4-dione => 2 H+ + alpha-(1,2-Dihydroxyethyl)-1,2,3,4-tetrahydro-7-hydroxy-9-methoxy-3,4-dioxocyclopenta[c][1]benzopyran-6-acetaldehyde (rxn16252; gapfilling)
alpha-(1,2-Dihydroxyethyl)-1,2,3,4-tetrahydro-7-hydroxy-9-methoxy-3,4-dioxocyclopenta[c][1]benzopyran-6-acetaldehyde => 2 H+ + Aflatoxin B1 dialdehyde (rxn16250; gapfilling)
NADPH + O2 + H+ + 7,12-Dimethylbenz[a]anthracene => H2O + NADP + 1a,11b-Dihydro-4,9-dimethylbenz[a]anthra[3,4-b]oxirene (rxn16253; conditional)
  requires: unspecific monooxygenase (EC 1.14.14.1)
NADPH + O2 + H+ + trans-3,4-Dihydro-3,4-dihydroxy-7,12-dimethylbenz[a]anthracene => H2O + NADP + (1aalpha,2beta,3alpha,11calpha)-1a,2,3,11c-Tetrahydro-6,11-dimethylbenzo[6,7]phenanthro[3,4-b]oxirene-2,3-diol (rxn16255; conditional)
  requires: unspecific monooxygenase (EC 1.14.14.1)
NADPH + H+ + NNK (carcinogen) <=> NADP + 4-(Methylnitrosamino)-1-(3-pyridyl)-1-butanol (rxn16257; conditional)
  requires: 11beta-hydroxysteroid dehydrogenase (EC 1.1.1.146) OR carbonyl reductase (NADPH) (EC 1.1.1.184) OR trans-1,2-dihydrobenzene-1,2-diol dehydrogenase (EC 1.3.1.20)
NADPH + O2 + H+ + 4-(Methylnitrosamino)-1-(3-pyridyl)-1-butanol => H2O + NADP + 1-(Methylnitrosoamino)-4-(3-pyridinyl)-1,4-butanediol (rxn16261; conditional)
1-(Methylnitrosoamino)-4-(3-pyridinyl)-1,4-butanediol => N-nitrosomethanamine + 5-(3-Pyridyl)-2-hydroxytetrahydrofuran (rxn16271; gapfilling)
5-(3-Pyridyl)-2-hydroxytetrahydrofuran => gamma-Hydroxy-3-pyridinebutanoate (rxn16276; gapfilling)
NADPH + O2 + H+ + NNK (carcinogen) => H2O + NADP + 4-[(Hydroxymethyl)nitrosoamino]-1-(3-pyridinyl)-1-butanone (rxn16258; conditional)
  requires: unspecific monooxygenase (EC 1.14.14.1)
4-[(Hydroxymethyl)nitrosoamino]-1-(3-pyridinyl)-1-butanone => Formaldehyde + 4-(Nitrosoamino)-1-(3-pyridinyl)-1-butanone (rxn16268; gapfilling)
4-(Nitrosoamino)-1-(3-pyridinyl)-1-butanone <=> N2 + 4-Hydroxy-1-(3-pyridinyl)-1-butanone (rxn16272; gapfilling)
4-Hydroxy-1-(3-pyridinyl)-1-butanone => 3-Succinoylpyridine (rxn16275; gapfilling)
NADPH + O2 + H+ + NNK (carcinogen) => H2O + NADP + 4-Hydroxy-4-(methylnitrosoamino)-1-(3-pyridinyl)-1-butanone (rxn16260; conditional)
4-Hydroxy-4-(methylnitrosoamino)-1-(3-pyridinyl)-1-butanone => 4-Oxo-1-(3-pyridyl)-1-butanone + N-nitrosomethanamine (rxn16270; gapfilling)
4-Oxo-1-(3-pyridyl)-1-butanone => 3-Succinoylpyridine (rxn16274; gapfilling)
NNK (carcinogen) <=> 4-(Methylnitrosamino)-1-(1-oxido-3-pyridinyl)-1-butanone (rxn16266; gapfilling)
NADPH + O2 + H+ + 7,12-Dimethylbenz[a]anthracene => H2O + NADP + 7-Hydroxymethyl-12-methylbenz[a]anthracene (rxn16278; conditional)
  requires: unspecific monooxygenase (EC 1.14.14.1)
3-phosphoadenylylsulfate + 7-Hydroxymethyl-12-methylbenz[a]anthracene => Adenosine 3-5-bisphosphate + H+ + 7-Hydroxymethyl-12-methylbenz[a]anthracene sulfate (rxn16281; conditional)
NADPH + O2 + H+ + 7,12-Dimethylbenz[a]anthracene => H2O + NADP + 7,12-Dimethylbenz[a]anthracene 5,6-oxide (rxn16279; conditional)
  requires: unspecific monooxygenase (EC 1.14.14.1)
H2O + 7,12-Dimethylbenz[a]anthracene 5,6-oxide <=> trans-5,6-Dihydro-5,6-dihydroxy-7,12-dimethylbenz[a]anthracene (rxn16280; conditional)
  requires: microsomal epoxide hydrolase (EC 3.3.2.9)
GSH + (1S,2R)-Naphthalene epoxide <=> (1S)-Hydroxy-(2S)-glutathionyl-1,2-dihydronaphthalene (rxn04811; conditional)
(1R,2S)-Naphthalene epoxide <=> 1-Naphthol (rxn04816; gapfilling)
(1S,2R)-Naphthalene epoxide <=> 1-Naphthol (rxn04817; gapfilling)
(1R,2S)-Naphthalene epoxide <=> 2-Naphthol (rxn04818; gapfilling)
NADPH + O2 + H+ + 2-Naphthol <=> H2O + NADP + 1,2-Naphthalenediol (rxn04827; conditional)
(1S,2R)-Naphthalene epoxide <=> 2-Naphthol (rxn04819; gapfilling)
H2O + (1R,2S)-Naphthalene epoxide <=> 1,2-Dihydronaphthalene-1,2-diol (rxn04820; conditional)
  requires: microsomal epoxide hydrolase (EC 3.3.2.9)
NADP + 1,2-Dihydronaphthalene-1,2-diol <=> NADPH + H+ + 1,2-Naphthalenediol (rxn04822; conditional)
  requires: trans-1,2-dihydrobenzene-1,2-diol dehydrogenase (EC 1.3.1.20)
H2O + (1S,2R)-Naphthalene epoxide <=> 1,2-Dihydronaphthalene-1,2-diol (rxn04821; conditional)
  requires: microsomal epoxide hydrolase (EC 3.3.2.9)
NADPH + O2 + H+ + 1,2-Dihydronaphthalene-1,2-diol <=> H2O + NADP + 1,2-Dihydroxy-3,4-epoxy-1,2,3,4-tetrahydronaphthalene (rxn04823; conditional)
GSH + 1-Nitronaphthalene-7,8-oxide <=> 1-Nitro-7-glutathionyl-8-hydroxy-7,8-dihydronaphthalene (rxn04831; conditional)
GSH + 1-Nitronaphthalene-5,6-oxide <=> 1-Nitro-5-glutathionyl-6-hydroxy-5,6-dihydronaphthalene (rxn04833; conditional)
H2O + 1-Nitronaphthalene-5,6-oxide <=> 1,2-Dihydro-5-nitro-1,2-naphthalenediol (rxn04834; conditional)
  requires: microsomal epoxide hydrolase (EC 3.3.2.9)
NADPH + O2 + H+ + Benzo[a]pyrene-7,8-diol <=> H2O + NADP + Benzo[a]pyrene-7,8-dihydrodiol-9,10-oxide (rxn04888; conditional)
  requires: unspecific monooxygenase (EC 1.14.14.1)
H2O + (1R,2S)-Naphthalene epoxide <=> cis-1,2-Dihydronaphthalene-1,2-diol (rxn15643; gapfilling)
H2O + (1R,2S)-Naphthalene epoxide <=> trans-1,2-Dihydronaphthalene-1,2-diol (rxn15644; gapfilling)
H2O + (1S,2R)-Naphthalene epoxide <=> cis-1,2-Dihydronaphthalene-1,2-diol (rxn15645; gapfilling)
NADP + cis-1,2-Dihydronaphthalene-1,2-diol => NADPH + H+ + 1,2-Naphthalenediol (rxn15647; gapfilling)
H2O + (1S,2R)-Naphthalene epoxide <=> trans-1,2-Dihydronaphthalene-1,2-diol (rxn15646; gapfilling)
NADP + trans-1,2-Dihydronaphthalene-1,2-diol => NADPH + H+ + 1,2-Naphthalenediol (rxn15648; gapfilling)
NADPH + O2 + H+ + cis-1,2-Dihydronaphthalene-1,2-diol => H2O + NADP + 1,2-Dihydroxy-3,4-epoxy-1,2,3,4-tetrahydronaphthalene (rxn15649; gapfilling)
NADPH + O2 + H+ + trans-1,2-Dihydronaphthalene-1,2-diol => H2O + NADP + 1,2-Dihydroxy-3,4-epoxy-1,2,3,4-tetrahydronaphthalene (rxn15650; gapfilling)
H2O + Benzo[a]pyrene-7,8-oxide <=> Benzo[a]pyrene-cis-7,8-dihydrodiol (rxn15651; gapfilling)
NADPH + O2 + H+ + Benzo[a]pyrene-cis-7,8-dihydrodiol => H2O + NADP + Benzo[a]pyrene-7,8-dihydrodiol-9,10-oxide (rxn15653; gapfilling)
NADPH + O2 + H+ + 4-(Methylnitrosamino)-1-(3-pyridyl)-1-butanol => H2O + NADP + alpha-[3-[(Hydroxymethyl)nitrosoamino]propyl]-3-pyridinemethanol (rxn16262; conditional)
alpha-[3-[(Hydroxymethyl)nitrosoamino]propyl]-3-pyridinemethanol => Formaldehyde + alpha-[3-(Nitrosoamino)propyl]-3-pyridinemethanol (rxn16269; gapfilling)
alpha-[3-(Nitrosoamino)propyl]-3-pyridinemethanol <=> N2 + 1-(3-Pyridinyl)-1,4-butanediol (rxn16273; gapfilling)
1-(3-Pyridinyl)-1,4-butanediol => gamma-Hydroxy-3-pyridinebutanoate (rxn16277; gapfilling)
UDPglucuronate + 4-(Methylnitrosamino)-1-(3-pyridyl)-1-butanol <=> UDP + H+ + 4-(Methylnitrosamino)-1-(3-pyridyl)-1-butanol glucuronide (rxn16263; conditional)
UDPglucuronate + 4-(Methylnitrosamino)-1-(3-pyridyl)-1-butanol <=> UDP + NNAL-N-glucuronide (rxn16264; conditional)
4-(Methylnitrosamino)-1-(3-pyridyl)-1-butanol <=> 4-(Methylnitrosamino)-1-(3-pyridyl-N-oxide)-1-butanol (rxn16267; gapfilling)